An enzyme

## Reaction
* alpha-D-galactosyl-(1->3)-1D-myo-inositol + raffinose = myo-inositol + stachyose

## Reactions in KEGG
* Galactinol + Raffinose <=> Stachyose + myo-Inositol (R06042)
* alpha-D-Galactosyl-(1->3)-1D-myo-inositol + Raffinose <=> myo-Inositol + Stachyose (R03418)

## Substrates
* alpha-D-galactosyl-(1->3)-1D-myo-inositol; raffinose

## Products
* myo-inositol; stachyose

## Pathways
* Galactose metabolism (map00052)
* Metabolic pathways (map01100)

This enzyme is galactinol---raffinose galactosyltransferase.
EC 2.4.1.67
Class: Transferases > Glycosyltransferases > Hexosyltransferases
Systematic name: alpha-D-galactosyl-(1->3)-1D-myo-inositol:raffinose galactosyltransferase
Also called: galactinol-raffinose galactosyltransferase; stachyose synthetase; alpha-D-galactosyl-(1->3)-myo-inositol:raffinose galactosyltransferase

## Comment
* This enzyme also catalyses galactosyl transfer from stachyose to raffinose (shown by labelling) [4]. For synthesis of the substrate, see EC 2.4.1.123, inositol 3-alpha-galactosyltransferase. See also EC 2.4.1.82, galactinol---sucrose galactosyltransferase.

## Orthologs
* stachyose synthetase (K06611): Arabidopsis STS

## History
* EC 2.4.1.67 created 1972, modified 2003

## References
* Tanner W. Die Biosynthese der Stachyose. Ber Dtsch Bot Ges 80:111 (1967)
* Tanner W and Kandler O. Myo-inositol, a cofactor in the biosynthesis of stachyose. Eur J Biochem 4:233-9 (1968) PMID:5655499
* Lehle L and Tanner W. The function of myo-inositol in the biosynthesis of raffinose. Purification and characterization of galactinol:sucrose 6-galactosyltransferase from Vicia faba seeds. Eur J Biochem 38:103-10 (1973) PMID:4774118
* Kandler O and Hopf H. Occurrence, metabolism and function of oligosaccharides. In: Preiss J (ed). The Biochemistry of Plant. Vol. 3. New York: Academic Press; 1980. p. 221-270.
